Organism: Caenorhabditis briggsae

Sub-pathway: GDP-L-fucose from GDP-alpha-D-mannose
Step 1 of 2: GDP-mannose 4,6 dehydratase 1, gene bre-1, UniProt A8Y0L5, EC 4.2.1.47
  GDP-alpha-D-mannose = GDP-4-dehydro-alpha-D-rhamnose + H2O [RHEA:23820]
  Cofactors: NADP(+)
  Function: Catalyzes the conversion of GDP-D-mannose to GDP-4-dehydro-6-deoxy-D-mannose. Involved in susceptibility to pore-forming crystal toxins in conjunction with bre-2, bre-3 and bre-4. Has a role in determining brood size (By similarity).

Pathway: GDP-L-fucose biosynthesis via de novo pathway (nucleotide-sugar biosynthesis) in Caenorhabditis briggsae.
